Relations of Homo sapiens KLHL2 in Comparative Toxicogenomics Database, through Pathway Commons
This database curates links between chemicals and genes. Its gene-to-gene pairs are inferred by rule, often only because both genes are linked to the same chemical, so the cited papers may not show a direct effect.

KLHL2 has its expression controlled by NOG [PMID 27188386].
KLHL2 is affected by 17beta-estradiol [PMID 22217510]; 2,3,7,8-tetrachlorodibenzodioxine [PMID 20106945, 21215274, 21632981]; 4,4'-sulfonyldiphenol [PMID 31601247]; aflatoxin B1 [PMID 27153756]; benzo[a]pyrene [PMID 27901495]; benzo[a]pyrene diol epoxide I [PMID 19150397]; bisphenol A [PMID 31601247]; clorgyline [PMID 19691856]; cobalt dichloride [PMID 19376846]; cyclosporin A [PMID 27989131]; dorsomorphin [PMID 27188386]; doxorubicin [PMID 25896364, 29803840]; fulvestrant [PMID 31601247]; norethisterone acetate [PMID 22217510]; ozone [PMID 35430440]; quercetin [PMID 21632981]; trichostatin A [PMID 26272509, 27188386]; urethane [PMID 28818685]; valproic acid [PMID 23179753, 25192806, 29154799].